Organism: Escherichia coli K-12 MG1655
Source: ECMDB

Reactions of these enzymes among the pathway's metabolites
1. L-Aspartate-semialdehyde + Pyruvic acid => Hydrogen ion + Water + (2S,4S)-4-hydroxy-2,3,4,5-tetrahydrodipicolinate + (2S,4S)-4-Hydroxy-2,3,4,5-tetrahydrodipicolinate; enzyme: Dihydrodipicolinate synthase (dapA)
2. L-Aspartic acid + Adenosine triphosphate => Adenosine diphosphate + L-Aspartyl-4-phosphate + ADP; enzyme: Lysine-sensitive aspartokinase 3 (lysC)
3. Adenosine triphosphate + Hydrogen ion + Sulfate => Adenosine phosphosulfate + Pyrophosphate; enzyme: Sulfate adenylyltransferase subunit 1 (cysN), Sulfate adenylyltransferase subunit 2 (cysD)

Proteins
Aspartate-semialdehyde dehydrogenase (asd, b3433, P0A9Q9); Bifunctional aspartokinase/homoserine dehydrogenase 1 (thrA, b0002, P00561); Bifunctional aspartokinase/homoserine dehydrogenase 2 (metL, b3940, P00562); Dihydrodipicolinate reductase (dapB, b0031, P04036); Dihydrodipicolinate synthase (dapA, b2478, P0A6L2); Lysine-sensitive aspartokinase 3 (lysC, b4024, P08660); Sulfate adenylyltransferase subunit 1 (cysN, b2751, P23845); Sulfate adenylyltransferase subunit 2 (cysD, b2752, P21156); Uncharacterized protein yagE (yagE, b0268, P75682); Uncharacterized protein yjhH (yjhH, b4298, P39359)

Metabolites
(2S,4S)-4-Hydroxy-2,3,4,5-tetrahydrodipicolinate; ADP; Adenosine phosphosulfate; Adenosine triphosphate; Hydrogen ion; L-Aspartate-semialdehyde; L-Aspartic acid; L-Aspartyl-4-phosphate; NAD; NADH; NADP; NADPH; Phosphate; Pyrophosphate; Pyruvic acid; Sulfate; Tetrahydrodipicolinate; Water

Pathway: Monobactam biosynthesis (eco00261)